Kinetic measurements of one enzymatic reaction
Homo sapiens: NAD+ synthase (glutamine-hydrolysing) (EC 6.3.5.1). Source: Molecular identification of human glutamine- and ammonia-dependent NAD synthetases. Carbon-nitrogen hydrolase domain confers glutamine dependency (PMID 12547821).
  forward direction; tissue LN229 cell; rate law Michaelis-Menten; recombinant; 37 °C; Vmax 2.617e-05 ± 5.333e-06 mol s^-1 g^-1, concentration(ATP) 0.002 M, Km(Deamino-NAD+) 0.00013 ± 2e-05 M, concentration(Deamino-NAD+) 0.0001 to 0.002 M
  forward direction; tissue LN229 cell; rate law Michaelis-Menten; recombinant; 37 °C; concentration(ATP) 5e-05 to 0.001 M, Vmax 2.7e-05 ± 4.333e-06 mol s^-1 g^-1, concentration(Deamino-NAD+) 0.001 M, Km(ATP) 0.0004 ± 6e-05 M
  forward direction; tissue LN229 cell; rate law Michaelis-Menten; recombinant; 37 °C; concentration(ATP) 0.002 M, concentration(Deamino-NAD+) 0.001 M, Km(L-Glutamine) 0.103 ± 0.0174 M, concentration(L-Glutamine) 0.001 to 0.04 M, Vmax 2.867e-05 ± 2.5e-06 mol s^-1 g^-1
Homo sapiens: NAD+ synthase (glutamine-hydrolysing) (EC 6.3.5.1), NADSYN1 (Q6IA69). Source: Molecular identification of human glutamine- and ammonia-dependent NAD synthetases. Carbon-nitrogen hydrolase domain confers glutamine dependency (PMID 12547821).
  forward direction; tissue fetal brain; rate law Michaelis-Menten; recombinant; 37 °C; Km(Deamino-NAD+) 0.00049 ± 6e-05 M, concentration(ATP) 0.002 M, Vmax 1.65e-05 ± 5e-06 mol s^-1 g^-1, concentration(Deamino-NAD+) 0.0001 to 0.002 M
  forward direction; tissue fetal brain; rate law Michaelis-Menten; recombinant; 37 °C; Km(ATP) 8.9e-05 ± 2.3e-05 M, concentration(ATP) 5e-05 to 0.001 M, concentration(Deamino-NAD+) 0.001 M, Vmax 1.017e-05 ± 3.167e-06 mol s^-1 g^-1
  forward direction; tissue fetal brain; rate law Michaelis-Menten; recombinant; 37 °C; concentration(Deamino-NAD+) 0.001 M, concentration(ATP) 0.002 M, concentration(L-Glutamine) 0.001 to 0.04 M, Vmax 1.167e-05 ± 3e-06 mol s^-1 g^-1, Km(L-Glutamine) 0.00144 ± 0.00017 M

Reaction: ATP + H2O + L-Glutamine + Deamino-NAD+ <-> NAD+ + L-Glutamate + Diphosphate + AMP (SABIO-RK)